Organism: Ralstonia
Source: RegPrecise 3
Regulator type: Transcription factor
Genomes: Ralstonia eutropha JMP134 (2 genes); Ralstonia eutropha H16 (6 genes)
Most common sites: ACTTGGCCTAGT-(12)-TCTTGGCCCTTA-(2)-CATAGGGCATGA, CGATGGCCTAGT-(12)-ACATGTGCCTGT-(2)-ACTGTGTCATCG, CGATGGCCCAGT-(12)-ACATGTGCCTGT-(2)-ACTGAGTCATCG

Regulated gene orthologs, most conserved first:
- PF05368 (NmrA-like domain): 2 of 2 genomes (Reut_A1579, H16_B1406)
- PF07883 (Cupin 2, conserved barrel): 2 of 2 genomes (Reut_A1578, H16_B1404)
- PF00583 (GCN5-related N-acetyltransferase): 1 of 2 genomes (H16_B1407)
- PF02627 (Carboxymuconolactone decarboxylase): 1 of 2 genomes (H16_B1405)
- h16_B1410 (Non-heme chloroperoxidase): 1 of 2 genomes (H16_B1410)
- h16_B1409 (amidase related to nicotinamidase): 1 of 2 genomes (H16_B1409)

Regulog: H16_B1411 - Ralstonia
Regulator family: GntR/MocR
